Pathway figure: Amyloid-beta (AB) clearance pathways
Paper: Cerebral amyloid angiopathy: a narrative review. Natalia Motzko Noto, et al. Front Aging Neurosci. 2025;17(NA). PMC12479547, F4
Candidate Homo sapiens genes, from OCR of the figure and alias matching: APP, AQP4, LRP1

Caption: Amyloid-beta (Aβ) clearance pathways. Aβ peptides originate from the cleavage of APP by β- and γ-secretases (Selkoe et al., 1996; Wang et al., 2010). The length of these peptides varies with Aβ40 being predominant in CAA and Aβ42 in AD (Chwalisz, 2021). There are six main pathways of Aβ degradation: (A) degradation by metallopeptidase enzymes, insulin-degrading enzymes, and neprilysin, (B) perivascular clearance, when Aβ (particularly Aβ40) is taken up by the blood vessels and eliminated along with other soluble metabolites through the smooth muscle cells of the tunica media, (C) phagocytosis, when Aβ is taken up and degraded by astrocytes and macrophages, (D) blood-brain barrier (BBB) transport, when Aβ peptides are transported from the brain to the blood via LRP-1 receptors on the surface of endothelial cells that form the BBB, (E) glymphatic clearance, when clearance of Aβ peptides and other waste from the CSF to the blood is facilitated by astrocytic aquaporin-4 (AQP4) channels present in the astrocytic endfeet clefts attached to arteries and veins (Weller et al., 2008; Tarasoff-Conway et al., 2015; Vandal et al., 2015; DeSimone et al., 2017; Sousa et al., 2023). Created in BioRender. Speth, R. (2025) https://BioRender.com/a1ce2dt
